Relations of Homo sapiens umbelliferone in Comparative Toxicogenomics Database, through Pathway Commons

umbelliferone is produced from coumarin [PMID 9827545, 15196988, 15579107, 15665333].